DAZAP2 (DAZ associated protein 2)
Signalling relations curated in SPIKE. Organism: Homo sapiens.

Interacts with: UBQLN4 (IP) [PMID 16713569]; DCUN1D1 (Y2H) [PMID 16189514, 17145710]; PEF1 (Y2H) [PMID 17145710]; TLE1 (IP) [PMID 16169070, 16713569]; STAM2 (IP) [PMID 16189514, 16713569]; BATF2 (Y2H) [PMID 16189514, 17145710]; RHOXF2 (Y2H) [PMID 16189514]; ZFYVE9 (IP) [PMID 15231748, 16713569]; HGS (IP) [PMID 16189514, 16713569]; DAZAP2 (Y2H) [PMID 16189514]; DAZAP2 (Y2H) [PMID 16189514]; PLSCR1 (IP) [PMID 16189514, 16713569]; CALCOCO2 (Y2H) [PMID 16189514, 17145710]; RBPMS (IP) [PMID 16189514, 16713569]; GPSM1 (IP) [PMID 16189514, 16713569]; TOLLIP (IP) [PMID 16713569]; LMO2 (IP) [PMID 16189514, 16713569]; RPS27A (IP) [PMID 16189514, 16713569]; WWP1 (IP) [PMID 16189514, 16713569]; UBAC1 (IP) [PMID 16189514, 16713569]; LASP1 (Y2H) [PMID 19060904]; NOC4L (Y2H) [PMID 16189514, 17145710]; DAZL (IP) [PMID 16713569]; TENT5C (IP) [PMID 16189514, 16713569]; ZNF581 (IP) [PMID 16189514, 16713569]
Interacts with: ATXN1 (IP) [PMID 16713569]; CCDC120 (Y2H) [PMID 16189514, 17145710]; HEBP1 (Y2H) [PMID 16189514]; BAG3 (IP) [PMID 16189514, 16713569]; ZC3H10 (Y2H) [PMID 19060904]; ZFAND2B (Y2H) [PMID 16189514, 17145710]; RNF208 (Y2H) [PMID 16189514]; RNASEH2C (Y2H) [PMID 16189514]; POLI (IP) [PMID 16189514, 16713569]; EXD3 (Y2H) [PMID 16189514]; AATF (IP) [PMID 16189514, 16713569]; NDUFA5 (IP) [PMID 16713569]; RBFOX2 (IP) [PMID 16189514, 16713569]; UBC (IP) [PMID 16713569]; UBB (IP) [PMID 16713569]; SMURF2 (IP) [PMID 15231748, 16713569]; NEDD4 (IP) [PMID 16713569]; SEPTIN2 (IP) [PMID 16189514, 16713569]